MNXR149411: reaction in the MetaNetX namespace

Reaction: Protoemetine (MNXM1108079) = ankorine (MNXM8302)
Not balanced or not checked.

The same reaction in each source database:
- KEGG R05897: Protoemetine <=> Ankorine
